A compound

[Properties]
- Formula: C21H34O2
- Exact mass: 318.2559
- Mol weight: 318.49

[Reactions]
- 5alpha-Pregnane-3,20-dione + NADPH + H+ <=> this compound + NADP+ (R08957, EC 1.1.1.213)
- 5alpha-Pregnane-3alpha,20alpha-diol + NADP+ <=> this compound + NADPH + H+ (R08959, EC 1.1.1.149)
- this compound + [Reduced NADPH---hemoprotein reductase] + Oxygen <=> 5alpha-Pregnane-3alpha,17alpha-diol-20-one + [Oxidized NADPH---hemoprotein reductase] + H2O (R13213, EC 1.14.14.19)

[Pathways]
- Steroid hormone biosynthesis (map00140)
- Metabolic pathways (map01100)

[Classification]
- Lipids > ST  Sterol lipids > ST02 Steroids > ST0203 C21 steroids (gluco/mineralocorticoids, progestogins) and derivatives

This compound is Allopregnanolone.
KEGG compound C13712
Also called: 3alpha-Hydroxy-5alpha-pregnan-20-one; 3alpha-OH DHP

[Comment]
- Same as: D11149

[Cross-references]
- CAS: 516-54-1
- PubChem: 586301
- ChEBI: 50169
- LIPIDMAPS: LMST02030130
- PDB-CCD: Y4B[PDBj]
- J-GLOBAL: J6.315K
